Class: enzyme

Members:
- porcupine O-acyltransferase: PORCN (porcupine O-acyltransferase)

Target family: Membrane bound O-acyltransferases